Reaction: NADH (MNXM10) + (Z)-but-2-enol (MNXM1106171) + H(+) (MNXM1) = butan-1-ol (MNXM3230) + NAD(+) (MNXM8)
Mass and charge balanced.

The same reaction in each source database:
- ModelSEED: NAD + n-Butanol = NADH + H+ + (Z)-2-buten-1-ol

Names: alcohol dehydrogenase [NAD(P)+]; ALCOHOL-DEHYDROGENASE-NADP+-RXN.c.metaexp.BUTANOL_CPD-13230_NAD_NADH; alcohol dehydrogenase [NAD(P)]; alcohol:NAD(P)+ oxidoreductase; aldehyde reductase (NADPH/NADH); retinal reductase; alcohol dehydrogenase [NAD(P)(+)]
EC numbers: 1.1.1.71 (alcohol dehydrogenase [NAD(P)(+)])
Source identifiers: ModelSEED rxn35739
MetaNetX MNXR181075
